A KEGG ortholog group

Pathways
- Biofilm formation - Pseudomonas aeruginosa (map02025)

This ortholog is polysaccharide biosynthesis protein PslJ.
KEGG ortholog K21003
Symbol: pslJ

Genes in model organisms
- Pseudomonas aeruginosa PAO1: pslJ

References
- Jackson KD et al. Identification of psl, a locus encoding a potential exopolysaccharide that is essential for Pseudomonas aeruginosa PAO1 biofilm formation. J Bacteriol 186:4466-75 (2004) PMID:15231778
